Caption: Pioneering studies of the mechanism of nickel-catalyzed cross-couplings. (a) Kochi’s experiments demonstrated that in nickel-catalyzed cross-coupling reactions a Ni(III) intermediate likely undergoes reductive elimination to generate the product. (b) The catalytic cycle drawn by Kumada provides sufficient detail to understand the pathway for the nickel-catalyzed cross-coupling reaction and focuses on intermediates for which there is experimental evidence.
Paper: Keeping Track of the Electrons. Erika L. Lucas, et al. Acc Chem Res. 2018 Feb 20;51(2):567-572. PMC6363120, S1
Pathway figure: Pioneering studies of the mechanism of nickel-catalyzed cross-couplings
